Disease: liver cancer
Species: Homo sapiens
Database: PhosphoSitePlus disease-associated sites

Proteins with increased modification (1):
- AKT1 (AKT serine/threonine kinase 1): S473-p increased; PMID 15684384
